Ubiquinol-8 (cpd15561) in ModelSEED biochemistry

formula C49H76O4, charge 0, mass 728.0; SMILES COc1c(O)c(C)c(C/C=C(\C)CC/C=C(\C)CC/C=C(\C)CC/C=C(\C)CC/C=C(\C)CC/C=C(\C)CC/C=C(\C)CCC=C(C)C)c(O)c1OC; InChIKey LOJUQFSPYHMHEO-SGHXUWJISA-N

Synonyms: 2,3-dimethoxy-5-methyl-6-[(2E,6E,10E,14E,18E,22E,26E)-3,7,11,15,19,23,27,31-octamethyldotriaconta-2,6,10,14,18,22,26,30-octaen-1-yl]benzene-1,4-diol; reduced coenzyme Q8; ubiquinol(8)

MetaCyc CPD-9956; ChEBI 61682; BiGG q8, q8h2

Formed in:
- L-Aspartate + Ubiquinone-8 => Iminoaspartate + Ubiquinol-8 (rxn08166)
- S-Dihydroorotate + Ubiquinone-8 => Orotate + Ubiquinol-8 (rxn08335, EC 1.3.3.1, 1.3.5.2)
- S-Adenosyl-L-methionine + 2-Octaprenyl-3-methyl-5-hydroxy-6-methoxy-1,4-benzoquinol <=> S-Adenosyl-homocysteine + H+ + Ubiquinol-8 (rxn08353, EC 2.1.1.64)
- 2 H+ [inside] + periplasmic protein disulfide isomerase I (reduced) [outside] + Ubiquinone-8 [inside] <=> periplasmic protein disulfide isomerase I (oxidized) [outside] + Ubiquinol-8 [inside] (rxn08366)
- Formate [outside] + 2 H+ [inside] + Ubiquinone-8 [inside] => CO2 [inside] + H+ [outside] + Ubiquinol-8 [inside] (rxn08465, EC 1.2.2.1)
- Glycerol-3-phosphate + Ubiquinone-8 => Glycerone-phosphate + Ubiquinol-8 (rxn08556, EC 1.1.5.3, 1.1.99.5)
- H2O [inside] + D-Glucose [inside] + Ubiquinone-8 [outside] => H+ [inside] + GLCN [inside] + Ubiquinol-8 [outside] (rxn08608)
- Glycolate + Ubiquinone-8 => Glyoxalate + Ubiquinol-8 (rxn08655)
- 2 H+ [inside] + H2 [inside] + Ubiquinone-8 [inside] => 2 H+ [outside] + Ubiquinol-8 [inside] (rxn08734, EC 1.18.99.1)
- D-Lactate + Ubiquinone-8 => Pyruvate + Ubiquinol-8 (rxn08783, EC 1.1.-.-, 1.1.2.4)
- L-Lactate + Ubiquinone-8 => Pyruvate + Ubiquinol-8 (rxn08792, EC 1.1.2.3)
- L-Malate + Ubiquinone-8 => Oxaloacetate + Ubiquinol-8 (rxn08900, EC 1.1.5.4, 1.1.99.16)
- NADH [inside] + 4 H+ [inside] + Ubiquinone-8 [inside] => NAD [inside] + 3 H+ [outside] + Ubiquinol-8 [inside] (rxn08972, EC 1.6.5.3)
- NADH + H+ + Ubiquinone-8 => NAD + Ubiquinol-8 (rxn08975, EC 1.6.5.2, 1.6.5.3)
- NADPH + H+ + Ubiquinone-8 => NADP + Ubiquinol-8 (rxn08977, EC 1.6.5.2, 1.6.99.6)
- H2O + Pyruvate + Ubiquinone-8 => CO2 + Acetate + Ubiquinol-8 (rxn09167, EC 1.2.2.2, 1.2.5.1)
- Succinate + Ubiquinone-8 => Fumarate + Ubiquinol-8 (rxn09272, EC 1.3.5.1, 1.3.99.1)
- Formate [inside] + 3 H+ [inside] + Ubiquinone-8 [inside] => CO2 [inside] + 2 H+ [outside] + Ubiquinol-8 [inside] (rxn10114, EC 1.2.2.1)
- NADH [inside] + 4.5 H+ [inside] + Ubiquinone-8 [inside] => NAD [inside] + 3.5 H+ [outside] + Ubiquinol-8 [inside] (rxn10122, EC 1.6.5.3)
- FADH2 + Ubiquinone-8 => FAD + Ubiquinol-8 (rxn10126)
- Ubiquinone-8 + tricarballylate => cis-Aconitate + Ubiquinol-8 (rxn12500)
- Formate [outside] + H+ [outside] + Ubiquinone-8 [inside] => CO2 [inside] + Ubiquinol-8 [inside] (rxn13639, EC 1.2.2.1)
- 6 H2O + ATP + 6 NAD + 7 CoA + Myristic acid + 6 Ubiquinone-8 => 6 NADH + PPi + AMP + 7 Acetyl-CoA + 6 H+ + 6 Ubiquinol-8 (rxn13697)
- 7 H2O + ATP + 7 NAD + 8 CoA + Palmitate + 7 Ubiquinone-8 => 7 NADH + PPi + AMP + 8 Acetyl-CoA + 7 H+ + 7 Ubiquinol-8 (rxn13698)
- 8 H2O + ATP + 8 NAD + 9 CoA + ocdca + 8 Ubiquinone-8 => 8 NADH + PPi + AMP + 9 Acetyl-CoA + 8 H+ + 8 Ubiquinol-8 (rxn13699)
- NADH [inside] + 5 H+ [inside] + Ubiquinone-8 [inside] => NAD [inside] + 4 H+ [outside] + Ubiquinol-8 [inside] (rxn13726, EC 1.6.5.3)
- L-Proline + Ubiquinone-8 => H+ + 1-Pyrroline-5-carboxylate + Ubiquinol-8 (rxn13741, EC 1.5.1.2)
- NADH [inside] + H+ [inside] + 2 Na+ [inside] + Ubiquinone-8 [inside] => NAD [inside] + 2 Na+ [outside] + Ubiquinol-8 [inside] (rxn13753)
- Ethanol + Q <=> Acetaldehyde + Ubiquinol-8 (rxn13804)
- S-Dihydroorotate + Q <=> Orotate + Ubiquinol-8 (rxn13824)
- Formate [inside] + 3 H+ [inside] + Q [inside] <=> CO2 [inside] + 2 H+ [outside] + Ubiquinol-8 [inside] (rxn13830)
- Glycerol-3-phosphate + Q <=> Glycerone-phosphate + Ubiquinol-8 (rxn13835)
- L-Lactate + Q <=> Pyruvate + Ubiquinol-8 (rxn13848)
- L-Malate + Q <=> Oxaloacetate + Ubiquinol-8 (rxn13852)
- NADH [inside] + 3 H+ [inside] + Q [inside] <=> NAD [inside] + 2 H+ [outside] + Ubiquinol-8 [inside] (rxn13856)
- NADH + H+ + Q <=> NAD + Ubiquinol-8 (rxn13857)
- NADPH + H+ + Q <=> NADP + Ubiquinol-8 (rxn13858)
- H2O + Pyruvate + Q <=> CO2 + Acetate + Ubiquinol-8 (rxn13891)
- D-Glucose + Q <=> Gluconolactone + Ubiquinol-8 (rxn13897)
- FADH2 + Q <=> FAD + Ubiquinol-8 (rxn13907)
- 10 NADH [inside] + 45 H+ [inside] + 10 Ubiquinone-8 [inside] => 10 NAD [inside] + 35 H+ [outside] + 10 Ubiquinol-8 [inside] (rxn13927)
- 2 H+ + 2 e- + Ubiquinone-8 <=> Ubiquinol-8 (rxn26308)
- Formate [inside] + 2 H+ [outside] + Ubiquinone-8 [outside] => CO2 [inside] + H+ [inside] + Ubiquinol-8 [outside] (rxn30480)
- Ubiquinone-8 + DL-Glyceryl 1-phosphate => Glycerone-phosphate + Ubiquinol-8 (rxn30682)
- 2 H+ + Ubiquinone-8 + Electron transfer flavoprotein reduced <=> Ubiquinol-8 + Electron transfer flavoprotein oxidized (rxn34658)
- Quinate + Ubiquinone-8 => 5-Dehydroquinate + Ubiquinol-8 (rxn35596, EC 1.1.5.8)
- H+ + Reduced nicotinamide riboside + Ubiquinone-8 => N-Ribosylnicotinamide + Ubiquinol-8 (rxn35612, EC 1.10.99.2)
- H2O + Phenylacetyl-CoA + 2 Ubiquinone-8 => Phenylglyoxylyl-CoA + 2 Ubiquinol-8 (rxn35639, EC 1.17.5.1)
- 2 H2S2O3 + Ubiquinone-8 <=> Tetrathionate + Ubiquinol-8 (rxn35655, EC 1.8.5.2)
- H2O + D-Alanine + Ubiquinone-8 => NH3 + Pyruvate + Ubiquinol-8 (rxn36673, EC 1.4.5.-)
- beta-D-Glucose + Ubiquinone-8 => Gluconolactone + Ubiquinol-8 (rxn36726, EC 1.1.5.2)
- Ethanol + Ubiquinone-8 => Acetaldehyde + Ubiquinol-8 (rxn37034, EC 1.1.5.5)
- D-Proline + Ubiquinone-8 => H+ + 1-Pyrroline-2-carboxylate + Ubiquinol-8 (rxn37041, EC 1.4.5.-)
- Formate + H+ + Ubiquinone-8 => CO2 + Ubiquinol-8 (rxn37050, EC 1.1.5.6)
- 9,9'-Di-cis-zeta-carotene + Ubiquinone-8 => Ubiquinol-8 + 7,9,9'-tricis-Neurosporene (rxn37055)
- Ubiquinone-8 + 7,9,9'-tricis-Neurosporene => 7,9,7',9'-Tetra-cis-lycopene + Ubiquinol-8 (rxn37060)
- H2O + Caffeine + Ubiquinone-8 => 1,3,7-Trimethyluric acid + Ubiquinol-8 (rxn37082, EC 1.17.5.2)
- 9,9'-Di-cis-zeta-carotene + 2 Ubiquinone-8 => 7,9,7',9'-Tetra-cis-lycopene + 2 Ubiquinol-8 (rxn37130, EC 1.3.5.6)
- Shikimate + Ubiquinone-8 => 3-Dehydroshikimate + Ubiquinol-8 (rxn37551, EC 1.1.5.8)
- NADH [inside] + H+ [inside] + Na+ [inside] + Ubiquinone-8 [inside] => NAD [inside] + Na+ [outside] + Ubiquinol-8 [inside] (rxn37569, EC 1.6.5.8)
- 2 H+ + Ubiquinone-8 => Ubiquinol-8 (rxn38983)
- 2 NADH + Ubiquinone-8 => 2 NAD + Ubiquinol-8 (rxn39006, EC 1.6.99.5)
- S-Adenosyl-L-methionine + H+ + 2-Octaprenyl-3-methyl-5-hydroxy-6-methoxy-1,4-benzoquinone <=> S-Adenosyl-homocysteine + Ubiquinol-8 (rxn40674, EC 2.1.1.64)
- 2 H+ [inside] + H2 [outside] + Ubiquinone-8 [inside] => 2 H+ [outside] + Ubiquinol-8 [inside] (rxn48587)
- H2O + Hydroxylamine + Ubiquinone-8 + Cytochrome-aa-ox <=> 2 H+ + Nitrite + Ubiquinol-8 + Cytochrome-aa-red (rxn48589)
- Formate [outside] + 2 H+ [inside] + Ubiquinone-8 [inside] => CO2 [outside] + H+ [outside] + Ubiquinol-8 [inside] (rxn49856)
- 2 H+ [inside] + 2 e- [outside] + Ubiquinone-8 [outside] <=> Ubiquinol-8 [outside] (rxn59190)
Consumed in:
- 0.5 O2 [inside] + 2 H+ [inside] + Ubiquinol-8 [inside] => H2O [inside] + 2 H+ [outside] + Ubiquinone-8 [inside] (rxn08288)
- H+ [inside] + Nitrate [inside] + Ubiquinol-8 [outside] <=> H2O [inside] + Nitrite [inside] + Ubiquinone-8 [outside] (rxn09000, EC 1.7.99.4)
- H+ [outside] + Nitrate [inside] + Ubiquinol-8 [inside] <=> H2O [inside] + Nitrite [inside] + Ubiquinone-8 [inside] (rxn09001, EC 1.7.99.4)
- H+ [inside] + Nitrite [inside] + 3 Ubiquinol-8 [outside] <=> 2 H2O [inside] + NH3 [inside] + 3 Ubiquinone-8 [outside] (rxn09018)
- 2 O2 + Ubiquinol-8 <=> 2 H+ + 2 O2- + Ubiquinone-8 (rxn09219)
- 0.5 O2 [inside] + 2.5 H+ [inside] + Ubiquinol-8 [inside] => H2O [inside] + 2.5 H+ [outside] + Ubiquinone-8 [inside] (rxn10113)
- O2 [inside] + 4 H+ [inside] + 2 Ubiquinol-8 [inside] => 2 H2O [inside] + 4 H+ [outside] + 2 Ubiquinone-8 [inside] (rxn12494, EC 1.10.3.-)
- H+ + Nitrate + Ubiquinol-8 <=> H2O + Nitrite + Ubiquinone-8 (rxn12498, EC 1.7.5.1, 1.7.99.4)
- 2 Cytochrome c3+ + Ubiquinol-8 <=> 2 Cytochrome c2+ + Ubiquinone-8 (rxn12750, EC 1.10.2.2)
- H+ + Nitrite + 3 Ubiquinol-8 <=> 2 H2O + NH3 + 3 Ubiquinone-8 (rxn13647)
- 4 H+ [inside] + 2 Cytochrome c3+ [inside] + Ubiquinol-8 [inside] <=> 4 H+ [outside] + 2 Cytochrome c2+ [inside] + Ubiquinone-8 [inside] (rxn13689, EC 1.10.2.2)
- H+ [inside] + (CH3)3NO [inside] + Ubiquinol-8 [outside] => H2O [inside] + (CH3)3N [inside] + Ubiquinone-8 [outside] (rxn13748)
- 2 Cytochrome c3+ [outside] + Ubiquinol-8 [outside] <=> 2 H+ [inside] + 2 Cytochrome c2+ [outside] + Q [outside] (rxn13820)
- 0.5 O2 [inside] + 2.5 H+ [inside] + Ubiquinol-8 [inside] <=> H2O [inside] + 2.5 H+ [outside] + Q [inside] (rxn13821)
- 2 H+ [inside] + Nitrate [inside] + Ubiquinol-8 [inside] <=> H2O [inside] + 2 H+ [outside] + Nitrite [inside] + Q [inside] (rxn13862)
- 2 NO + Ubiquinol-8 <=> H2O + Nitrous oxide + Q (rxn13863)
- Nitrous oxide + Ubiquinol-8 <=> H2O + N2 + Q (rxn13864)
- Ubiquinol-8 [inside] + Cytochrome-C-ox [inside] <=> 2 H+ [outside] + Ubiquinone-8 [inside] + Cytochrome-C-red [inside] (rxn14412)
- Ubiquinol-8 [inside] + Cytochrome-bd-ox [inside] <=> 2 H+ [outside] + Ubiquinone-8 [inside] + Cytochrome-bd-red [inside] (rxn14418)
- Ubiquinol-8 [inside] + Cytochrome-bo-ox [inside] <=> 2 H+ [outside] + Ubiquinone-8 [inside] + Cytochrome-bo-red [inside] (rxn14421)
- Ubiquinol-8 [inside] + Cytochrome-cbb-ox [inside] <=> 2 H+ [outside] + Ubiquinone-8 [inside] + Cytochrome-cbb-red [inside] (rxn14425)
- Ubiquinol-8 + Acceptor <=> Ubiquinone-8 + Donor-H2 (rxn25512)
- 0.5 O2 [inside] + 4 H+ [inside] + Ubiquinol-8 [inside] => H2O [inside] + 4 H+ [outside] + Ubiquinone-8 [inside] (rxn30002)
- Trithionate [inside] + Ubiquinol-8 [outside] <=> Sulfite [inside] + H2S2O3 [inside] + Ubiquinone-8 [outside] (rxn30532)
- Tetrathionate [inside] + Ubiquinol-8 [outside] <=> 2 H2S2O3 [inside] + Ubiquinone-8 [outside] (rxn30534)
- 1.5 H+ [outside] + 2 Cytochrome c3+ [outside] + Ubiquinol-8 [outside] <=> 1.5 H+ [inside] + 2 Cytochrome c2+ [outside] + Ubiquinone-8 [outside] (rxn34206)
- 2 H+ [outside] + 2 Cytochrome c3+ [outside] + Ubiquinol-8 [outside] <=> 2 H+ [inside] + 2 Cytochrome c2+ [outside] + Ubiquinone-8 [outside] (rxn35348)
- O2 + Methane + Ubiquinol-8 => H2O + Methanol + Ubiquinone-8 (rxn37117, EC 1.14.18.3)
- O2 + 2 Ubiquinol-8 => 2 H2O + 2 Ubiquinone-8 (rxn37154, EC 1.10.3.11)
- Ubiquinol-8 + 2 Cytochromes-C-Oxidized <=> 2 H+ + Ubiquinone-8 + 2 Cytochromes-C-Reduced (rxn37650, EC 1.10.2.2)
- Ubiquinol-8 + Oxidized-Ferroproteins <=> 2 H+ + Ubiquinone-8 + Reduced-Ferroproteins (rxn37784)
- O2 + NH3 + Ubiquinol-8 => H2O + H+ + Hydroxylamine + Ubiquinone-8 (rxn48588)
- H+ [inside] + Nitrate [outside] + Ubiquinol-8 [inside] <=> H2O [outside] + Nitrite [outside] + Ubiquinone-8 [inside] (rxn49861)
- 3 H+ [inside] + Nitrate [inside] + Ubiquinol-8 [inside] <=> H2O [inside] + 2 H+ [outside] + Nitrite [inside] + Ubiquinone-8 [inside] (rxn49867)
- 2 H+ [outside] + Nitrite [outside] + 3 Ubiquinol-8 [inside] <=> 2 H2O [outside] + NH3 [outside] + H+ [inside] + 3 Ubiquinone-8 [inside] (rxn49869)